Caption: Several enzymes of energy storage pathways are up-regulated in persister cells (indicated in green), whereas glycolysis is down-regulated (indicated in red), suggesting that C. albicans persister cells are adapted to the absence of glucose. Icl1 and Mls1 are up-regulated in persister cells. This results in an increase in oxaloacetate that enters gluconeogenesis that is converted to phophoenolpyruvate by Pck1. Pck1, together with Fbp1, are also up-regulated in persister cells and are both key enzymes in the gluconeogenesis pathway. The up-regulation of these enzymes will likely result in an increased flux towards the production of energy storage molecules such as trehalose and glycogen. Additionally, up-regulation of Fbp1 also results in a decreased amount of fructose-1,6-biphosphate, which is the activator of Ras1. This suggests that persister cells have a lower proportion of active Ras1. Finally, Hsp90, which is up-regulated in persister cells may also inhibit the activation of Ras1 in persister cells. Ras1 is up-regulated in persister cells, and because persister cells appear to have a lower proportion of active Ras1, this may prepare persister cells for a rapid metabolic switch to restart proliferation. Dashed bold lines: likely to occur in persister cells; bold lines: proven in persister cells; dashed lines: likely to occur in cells growing in the presence of glucose. All other lines: proven to occur in cells growing in the presence of glucose. Fbp1, fructose-1,6-biphosphatase; GDP, guanosine-5'-diphosphate; GTP, guanosine-5'-triphosphate; Hsp90, heat shock protein 90;Icl1, Isocitrate lysase; Mls1, malate synthase; Pck1, phosphoenolpyruvate carboxykinase; Ras1, rat sarcoma.
Paper: Fungal persister cells: The basis for recalcitrant infections?. Jurgen Wuyts, et al. PLoS Pathog. 2018 Oct;14(10):e1007301. PMC6193731, F2
Pathway figure: Fungal persister cells: The basis for recalcitrant infections?
